Organism: Homo sapiens

Regulation collected from pathway and interaction resources:
- LIMK1 (LIM domain kinase 1) activates (majority of sources) or inhibits [this gene product] [Cui2007, HPRD, HPRD-phos, KEGG-MEDICUS, NCI-PID, PhosphoPoint, PhosphoSite, SIGNOR, SPIKE, Wang, iPTMnet, phosphoELM; PMID 12684437, 19413330, 19651622, 20068231, 8824278, 9655398, 17081983, 8079118]
- MAP3K3 (Mitogen-activated protein kinase kinase kinase 3) acts on [this gene product] [PhosphoPoint, SPIKE; PMID 14743216, 17145710]
- CAMK2A (Calcium/calmodulin-dependent protein kinase type II subunit alpha) acts on [this gene product] [PhosphoPoint, PhosphoSite; PMID 9677407]
- CAMK2B (Calcium/calmodulin-dependent protein kinase type II subunit beta) acts on [this gene product] [PhosphoPoint, PhosphoSite; PMID 9677407]
- CAMK2D (Calcium/calmodulin-dependent protein kinase type II subunit delta) acts on [this gene product] [PhosphoPoint, PhosphoSite; PMID 9677407]
- CAMK2G (Calcium/calmodulin-dependent protein kinase type II subunit gamma) acts on [this gene product] [PhosphoPoint, PhosphoSite; PMID 9677407]
- LIMK2 (LIM domain kinase 2) inhibits [this gene product] [Sparser, Wang; PMID 30716360]
- SSH1 (Protein phosphatase Slingshot homolog 1) inhibits [this gene product] [HPRD, HPRD-phos, Wang; PMID 12684437]
- TESK1 (Dual specificity testis-specific protein kinase 1) inhibits [this gene product] [SIGNOR, iPTMnet; PMID 11418599]
- TESK2 (Dual specificity testis-specific protein kinase 2) inhibits [this gene product] [SIGNOR, iPTMnet; PMID 11418599]
- Signalling regulators without a cited paper, each inhibits [this gene product]: SSH2, SSH3 [Wang]
- Signalling regulators without a cited paper, each activates [this gene product]: TNNI3K [Wang]
- AR (Androgen receptor) regulates transcription of [this gene product] [HTRIdb; PMID 20610535]
- hsa-miR-16 targets the mRNA of [this gene product] [miRecords; PMID 18362358]
- hsa-miR-200c targets the mRNA of [this gene product] [miRTarBase; PMID 23497265]
- hsa-miR-21 targets the mRNA of [this gene product] [miRecords; PMID 17991735]
- hsa-miR-373-3p targets the mRNA of [this gene product] [miRecords; PMID 15685193]
- Dephosphorylation at Ser3 by SSH1 [HPRD; PMID 12684437]
- Phosphorylation at Ser3 by LIMK1 [HPRD, KEA, PhosphoSite, SIGNOR, phosphoELM; PMID 12684437, 19413330, 19651622, 20068231, 8824278, 9655398, 17081983]; TESK1 [SIGNOR; PMID 11418599]; TESK2 [SIGNOR; PMID 11418599]
- Phosphorylation at Ser24 by CAMK2A [KEA; PMID 9677407]; CAMK2B [KEA; PMID 9677407]; CAMK2D [KEA; PMID 9677407]; CAMK2G [KEA; PMID 9677407]
- Binding partners, no direction known: ACTB [HINT, HPRD, HuRI, InnateDB, IntAct, SPIKE, Wang; PMID 25910212, 35271311, 16189514, 25416956, 21516116, 31515488, 32296183]; ACTG1 [HINT, HPRD, HuRI, InnateDB, IntAct, SPIKE, Wang; PMID 25910212, 35271311, 16189514, 25416956, 32296183]

Intercellular roles and location: ecm, extracellular, intracellular
NetPath pathways: Leptin; Thyroid-stimulating hormone (TSH)

Target: CFL2
Identifier: Q9Y281
Protein name: Cofilin-2